Target: SP4
Organism: Homo sapiens
Identifier: Q02446
Protein name: Transcription factor Sp4

Regulation collected from pathway and interaction resources:
- SP1 (Transcription factor Sp1) represses transcription of SP4 [ExTRI, TFactS; PMID 11245974, 21958735]
- E2F4 (Transcription factor E2F4) regulates transcription of SP4 [HOCOMOCO, HTRIdb, PAZAR, DoRothEA confidence C; PMID 17531812]
- FOXP3 (Forkhead box protein P3) regulates transcription of SP4 [HTRIdb; PMID 20554955]
- hsa-miR-27a targets the mRNA of SP4 [miRTarBase; PMID 18006846, 20382698]
- hsa-miR-34a* targets the mRNA of SP4 [ncRDeathDB; PMID 24249224]
- Binding partners, no direction known: CIB3 [HuRI, IntAct; PMID 25416956, 32296183]

Intercellular roles and location: intracellular